Causal activity model. Organism: Drosophila melanogaster.

1. pyruvate carboxylase activity, enabled by Pcb [PMID 25447741]
   pyruvate => oxaloacetate(2-) [FB:FBrf0226947, PMID 25447741]
   occurs in: mitochondrion [PMID 19317464]
   part of: gluconeogenesis [GO_REF:0000024]

2. L-malate dehydrogenase (NAD+) activity, enabled by Mdh1 [PMID 4313528]
   (S)-malate(2-) => oxaloacetate(2-) [FB:FBrf0021153, FB:FBrf0033426, PMID 109448, PMID 4313528]
   occurs in: cytosol [PMID 109448]
   part of: gluconeogenesis [GO_REF:0000024]

3. L-malate dehydrogenase (NAD+) activity, enabled by Mdh2 [PMID 109448]
   oxaloacetate(2-) => (S)-malate(2-) [FB:FBrf0033426, PMID 109448]
   occurs in: mitochondrion [PMID 20063412]
   part of: gluconeogenesis [GO_REF:0000024]

4. malate transmembrane transporter activity, enabled by Dic1 [PMID 21130726]
   (S)-malate(2-) => (S)-malate(2-) [FB:FBrf0212949, PMID 21130726]
   occurs in: mitochondrion [PMID 21130726]
   part of: gluconeogenesis [PMID 21130726]

5. phosphoenolpyruvate carboxykinase (GTP) activity, enabled by Pepck1 [GO_REF:0000024]
   oxaloacetate(2-) => phosphonatoenolpyruvate [FB:FBrf0255270, GO_REF:0000024]
   occurs in: cytosol [GO_REF:0000024]
   part of: gluconeogenesis [PMID 25916830]

6. phosphopyruvate hydratase activity, enabled by Eno [GO_REF:0000024]
   phosphonatoenolpyruvate => 2-phosphonato-D-glycerate(3-) [FB:FBrf0255270, GO_REF:0000024]
   occurs in: cytosol [GO_REF:0000024]
   part of: gluconeogenesis [GO_REF:0000024]

7. phosphoglycerate mutase activity, enabled by Pgam1 [GO_REF:0000024]
   2-phosphonato-D-glycerate(3-) => 3-phosphonato-D-glycerate(3-) [FB:FBrf0255270, GO_REF:0000024]
   occurs in: cytosol [GO_REF:0000024]
   part of: gluconeogenesis [GO_REF:0000024]

8. phosphoglycerate kinase activity, enabled by Pgk [GO_REF:0000024]
   3-phosphonato-D-glycerate(3-) => 3-phosphonato-D-glyceroyl phosphate(4-) [FB:FBrf0255270, GO_REF:0000024]
   occurs in: cytosol [GO_REF:0000024]
   part of: gluconeogenesis [GO_REF:0000024]

9. glyceraldehyde-3-phosphate dehydrogenase (NAD+) (phosphorylating) activity, enabled by Gapdh2 [PMID 2984203]
   3-phosphonato-D-glyceroyl phosphate(4-) => D-glyceraldehyde 3-phosphate(2-) [FB:FBrf0042918, PMID 2984203]
   occurs in: cytosol [GO_REF:0000024]
   part of: gluconeogenesis [GO_REF:0000024]

10. triose-phosphate isomerase activity, enabled by Tpi [PMID 23641070]
   D-glyceraldehyde 3-phosphate(2-) => glycerone phosphate(2-) [FB:FBrf0222114, PMID 23641070]
   occurs in: cytosol [GO_REF:0000024]
   part of: gluconeogenesis [GO_REF:0000024]

11. fructose-bisphosphate aldolase activity, enabled by Aldo [PMID 2128175]
   D-glyceraldehyde 3-phosphate(2-) + glycerone phosphate(2-) => beta-D-fructofuranose 1,6-bisphosphate(4-) [FB:FBrf0051226, PMID 2128175]
   occurs in: cytosol [PMID 25294944]
   part of: gluconeogenesis [GO_REF:0000024]

12. fructose 1,6-bisphosphate 1-phosphatase activity, enabled by Fbp [GO_REF:0000024]
   beta-D-fructofuranose 1,6-bisphosphate(4-) => beta-D-fructofuranose 6-phosphate(2-) [FB:FBrf0255270, GO_REF:0000024]
   occurs in: cytosol [GO_REF:0000024]
   part of: gluconeogenesis [GO_REF:0000024]

13. glucose-6-phosphate isomerase activity, enabled by Pgi [PMID 109448]
   beta-D-fructofuranose 6-phosphate(2-) => alpha-D-glucose 6-phosphate(2-) [FB:FBrf0033426, PMID 109448]
   occurs in: cytosol [PMID 109448]
   part of: gluconeogenesis [GO_REF:0000024]

Gene products: Aldo, Dic1, Eno, Fbp, Gapdh2, Mdh1, Mdh2, Pcb, Pepck1, Pgam1, Pgi, Pgk, Tpi

Model: Gluconeogenesis (from pyruvate to glucose 6-phosphate) (Dmel)
Copy the glycolysis pathway